Pathway figure: Keap1-Nrf2 pathway
Paper: Importance of the Keap1-Nrf2 pathway in NSCLC: Is it a possible biomarker?. Raúl Barrera-Rodríguez. Biomed Rep. 2018 Nov;9(5):375-382. PMC6176108, F1

Caption: Keap1-Nrf2 pathway. (A) Under physiological/basal conditions, the Keap1-Cullin3 complex promotes ubiquitin E3-ligase activity and proteasomal degradation of Nrf2. (B) Upon exposure to chemicals or ROS, reactive cysteine residues of Keap1 are modified leading to a disruption of the Keap1-Nrf2 complex and the release of Nrf2, which also allows de novo synthesized Nrf2 to accumulate in the cytoplasm. The phosphorylation of Ser-40 in the Neh2 domain of Nrf2 by PKCδ results in Nrf2 activation and translocation to the nucleus, where Nrf2-mediated transcriptional activity of ARE-responsive genes is initiated. GSK-3β phosphorylates the tyrosine kinase Fyn and induces its nuclear accumulation. Fyn phosphorylates Nrf2 at tyrosine-568, facilitating its nuclear export and degradation. (C) Loss-of-function mutations in Keap1 or Nrf2 lead to constitutive activation of Nrf2 by disrupting the Keap1-Nrf2 interaction. In the nucleus, Nrf2 heterodimerizes with sMaf proteins and regulates the expression of >200 oxidative stress-related genes. ARE, antioxidant response element; Fyn, proto-oncogene Src-family tyrosine kinase; GSK-3β, glycogen synthase kinase 3; Keap1, kelch-like ECH-associated protein 1; sMaf, musculoaponeurotic fibrosarcoma oncogene; Nrf2, nuclear factor erythroid-2-related factor-2; PKCδ, protein kinase C-δ; ROS, reactive oxygen species.
